OR13F1 (olfactory receptor, family 13, subfamily F, member 1)
Signalling relations curated in SPIKE. Organism: Homo sapiens.

- Member of: Olfactory receptors-F13 (family)